Drug: Arpraziquantel (INN)
KEGG drug D12741

[Properties]
  Formula: C19H24N2O2
  Exact mass: 312.1838
  Mol weight: 312.41

[Efficacy]
  Anthelmintic

[Classification]
  Anatomical Therapeutic Chemical (ATC) classification > P ANTIPARASITIC PRODUCTS, INSECTICIDES AND REPELLENTS > P02 ANTHELMINTICS > P02B ANTITREMATODALS > P02BA Quinoline derivatives and related substances > P02BA03 Arpraziquantel
  Antimicrobials > Antiparasitics > Antitrematodal agents > Quinoline derivatives and related substances

[Comment]
  ATC code: P02BA03

[Cross-references]
  CAS: 57452-98-9
  PubChem: 497621154
  PDB-CCD: PZQ[PDBj]
